Possible Homo sapiens genes, matched automatically to the figure's text: AKT2, AKT1, AKT3, TP53

Caption: Model for how IGF-1R/AKT activation affects apoptosis sensitivity in response to Nutlin. P53 induced by Nutlin promotes AKT activation dependent on IGF-1R. IGF-1R/AKT activation also promotes the accumulation of p53. Activated AKT can reduce apoptosis and promote survival by regulating the activity of pro- and anti-apoptotic factors that localize to the mitochondria, such as bcl-2, bax, and bim. AKT also inhibits autophagy, which can promote survival.
Paper: The IGF-1R/AKT pathway has opposing effects on Nutlin-3a-induced apoptosis. Batzaya Davaadelger, et al. Cancer Biol Ther. 2017;18(11):895-903. PMC5710671, Figure 7
Pathway figure: Model for how IGF-1R/AKT activation affects apoptosis sensitivity in response to Nutlin
